TRIM6: innate immunity interactions
Curated in InnateDB. Organism: Homo sapiens.

- TRIM6 interacts with IKBKE (physical association). coimmunoprecipitation, epithelial cell, embryonic kidney cell line, PMID 24882218; pull down, epithelial cell, embryonic kidney cell line, PMID 24882218; affinity chromatography technology, PMID 24882218